Glucoalyssin (cpd05312) in ModelSEED biochemistry

formula C13H24NO10S3, charge -1, mass 450.0; SMILES CS(=O)CCCCC/C(=N/OS(=O)(=O)[O-])S[C@@H]1O[C@H](CO)[C@@H](O)[C@H](O)[C@H]1O; InChIKey HUCGRJSHMZWRQQ-PWGYDFSISA-M

Synonyms: 5-(methylsulfinyl)pentyl-glucosinolate; 5-Methylsulfinylpentyl glucosinolate; 5-methylsulfinylpentyl glucosinolate; beta-D-Glucopyranose, 1-thio-, 1-(6-(methylsulfinyl)-N-(sulfooxy)hexanimidate)

KEGG C08400; MetaCyc CPDQT-284

Formed in:
- Glucoberteroin <=> Glucoalyssin (rxn27061)
- NADPH + O2 + H+ + Glucoberteroin => H2O + NADP + Glucoalyssin (rxn46901)
Consumed in:
- Glucoalyssin <=> Glucobrassicanapin (rxn27068)
- O2 + Glucoalyssin => H+ + Glucobrassicanapin + methanesulfonate (rxn42263)